Pathway figure: Biosynthetic pathway for lipoproteins
Paper: Overexpression of LolCDE Allows Deletion of the Escherichia coli Gene Encoding Apolipoprotein N-Acyltransferase  . Shin-ichiro Narita, et al. J Bacteriol. 2011 Sep;193(18):4832-4840. PMC3165678, F1
Automatic matches of the figure's words to Homo sapiens gene names (unchecked): APOE, APOA1, APOA2, APOA5, APOA4

Caption: Biosynthetic pathway for lipoproteins. After being translocated across the inner membrane by Sec translocase, prolipoproteins are processed into mature lipoproteins through the sequential actions of three inner membrane enzymes, phosphatidylglycerol-prolipoprotein diacylglyceryl transferase (Lgt), signal peptidase II (LspA), and apolipoprotein N-acyltransferase (Lnt).
